Curated chemical-gene interactions, Comparative Toxicogenomics Database
Organism: organism not stated

The compound results in increased activity of protein:
- CYP3A4 (PMID 12388057)

Compound: PR 39 (MeSH C072212)
